withanone
Mus musculus, Comparative Toxicogenomics Database, MeSH C560597

Interactions in context:
- withanone inhibits the reaction [Scopolamine results in decreased expression of GFAP protein] (PMID 22096544)
